MNXR111866: R08314

Reaction: carbamazepine-10,11-epoxide + H2O = Dihydroxycarbazepine
Mass and charge balanced.
Compounds:
- carbamazepine-10,11-epoxide (MNXM7147; chebi:3388), C15H12N2O2, charge 0, SMILES NC(=O)N1C2=C(C=CC=C2)C2OC2C2=C1C=CC=C2
- H2O (WATER; mnx:WATER), H2O, charge 0, SMILES [H]O[H]
- Dihydroxycarbazepine (MNXM7304; chebi:4592), C15H14N2O3, charge 0, SMILES NC(=O)N1C2=C(C=CC=C2)C(O)C(O)C2=C1C=CC=C2
EC numbers: 3.3.2.-

The same reaction in each source database:
- KEGG R08314: Carbamazepine-10,11-epoxide + H2O <=> Dihydroxycarbazepine
- ModelSEED rxn11842 (R08314): H2O + Carbamazepine epoxide = Dihydroxycarbazepine
